Compound: beta-Erythroidine
KEGG compound C06532

[Properties]
- Formula: C16H19NO3
- Exact mass: 273.1365
- Mol weight: 273.33

[Cross-references]
- CAS: 466-81-9
- PubChem: 8762
- ChEBI: 27795
- KNApSAcK: C00001854
- NIKKAJI: J5.901C
